Metabolic pathway of glycolysis, FAS and FAO
Lipid metabolism in chronic obstructive pulmonary disease. Haipin Chen, et al. Int J Chron Obstruct Pulmon Dis. 2019;14:1009-1018. PMC6524761, F1

Metabolic pathway of glycolysis, FAS and FAO. Glycolysis converts glucose into pyruvate, which can enter the tricarboxylic acid (TCA) cycle. Glycolysis also feeds the pentose phosphate pathway (PPP), which generates ribose for nucleotides and NADPH. Citrate can be fully oxidized to generate ATP or transported to the cytoplasm where it is converted back to acetyl-CoA by ATP citrate lyase (ACLY). A portion of the acetyl-CoA is carboxylated to malonyl-CoA by acetyl-CoA carboxylase 1 (ACC1). Fatty acid synthase (FAS) performs the condensation of acetyl-CoA and malonyl-CoA to produce the 16-carbon saturated fatty acid palmitate and other saturated long-chain FAs. In the cytosol, fatty acy-CoA synthases (ACS）activate fatty acids by converting them to fatty acyl-CoA. Fatty acyl-CoA is converted to acylcarnitine by CPT1 on ther outer mitochondrial membrane and transported to the mitochondrial matrix. In the mitochondrial matrix, fatty acyl-CoA is oxidized to acetyl-CoA through fatty acid oxidation.Abbreviations: ACC1, acetyl-CoA carboxylase α; ACLY, ATP citrate lyase; ACS, acyl-CoA synthase; CPT1, carnitine palmitoyltransferase 1; FAS, fatty acid synthase; TCA cycle, tricarboxylic acid cycle.

Text mining of the figure suggests these Homo sapiens genes: ACLY, CHPT1, FAS, BCL2A1
